# ABL1
Organism: Homo sapiens
Modification: phosphorylation
Protein name: Tyrosine-protein kinase ABL1

Substrates and sites (the sources may list a subunit or partner of the modifying enzyme):
- ABI1: Tyr213 [HPRD, PhosphoSite, REACH, SIGNOR, Sparser, dbPTM, phosphoELM; PMID 18328268, 21320496, 26428302, 17389395, 18083107, 19534553]
- ABL1: Tyr226 [HPRD, KEA, RLIMS-P; PMID 12522270, 16497976, 10964922, 11847100, 25988807, 26473951, 26912052]; Tyr245 [HPRD, KEA, PhosphoSite, phosphoELM; PMID 10964922, 11847100, 12522270]; Tyr393 [BEL-Large-Corpus, KEA, PhosphoSite, RLIMS-P, SIGNOR, phosphoELM; PMID 10964922, 11781820, 12522270, 1956339, 15212693, 22462553, 25973395, 8441409]; Tyr412 [HPRD, KEA, PhosphoSite, phosphoELM; PMID 10964922, 11781820, 12522270]; Tyr469 [HPRD, KEA; PMID 12522270, 16464493]; Tyr488 [HPRD, KEA, PhosphoSite, phosphoELM; PMID 12522270, 16464493]; Ser919 [HPRD, KEA; PMID 17192257, 18691976]; Ser938 [HPRD, KEA, PhosphoSite; PMID 17192257, 18691976]
- ABL2: Tyr261 [PhosphoSite, SIGNOR, dbPTM, phosphoELM; PMID 15735735]
- AHSA1: Tyr223 [PhosphoSite, RLIMS-P, SIGNOR, Sparser; PMID 26235616, 27515256]
- ANXA1: Tyr21 [HPRD, KEA, PhosphoSite, phosphoELM; PMID 2457390]
- APBB1: Tyr547 [KEA, REACH, SIGNOR, Sparser, dbPTM; PMID 15031292, 20110615, 22506131, 26255939, 18922798]
- APP: Tyr682 [PhosphoSite]
- ARHGDIB: Tyr24 [PhosphoSite, REACH, Sparser; PMID 32903764]; Tyr130 [PhosphoSite, REACH, Sparser; PMID 24055812, 32903764]
- ATR: Tyr291 [PhosphoSite, RLIMS-P, SIGNOR, Sparser; PMID 20798688]; Tyr310 [PhosphoSite, RLIMS-P, SIGNOR, Sparser; PMID 20798688]
- BCAR1: Tyr249 [dbPTM; PMID 15951569, 16212419, 18083107, 19534553]
- BCR: Tyr177 [HPRD, KEA, Li2012, PhosphoSite, phosphoELM; PMID 10405761, 12124177, 12522270, 7529874, 8955135, 9178913, 9407116, 16912036]; Tyr246 [KEA; PMID 8955135]; Tyr360 [HPRD, KEA, PhosphoSite, phosphoELM; PMID 11376433, 8622703, 9467953]
- BTK: Tyr223 [BEL-Large-Corpus, HPRD, KEA, PhosphoSite, REACH, RLIMS-P, SIGNOR, Sparser, phosphoELM; PMID 11598012, 12445832, 12573241, 16497976, 8629002, 8630736, 15212693, 16300960]
- CASP9: Tyr153 [HPRD, KEA, PhosphoSite, REACH, RLIMS-P, SIGNOR, Sparser, phosphoELM; PMID 15657060, 22553782, 24974292, 28177918, 29066624]; Tyr397 [PhosphoSite]
- CAT: Tyr231 [HPRD, KEA, PhosphoSite, REACH, SIGNOR, Sparser, phosphoELM; PMID 12777400, 12950161, 24602691, 26117330, 26340608, 26375285, 29535798]; Tyr386 [HPRD, KEA, PhosphoSite, REACH, SIGNOR, Sparser, phosphoELM; PMID 12777400, 12950161, 26117330, 26340608, 26375285, 29535798]
- CAV1: Tyr14 [HPRD, KEA, Li2012, PhosphoSite, REACH, RLIMS-P, Sparser, dbPTM, phosphoELM; PMID 11075810, 11094059, 12036959, 12531427, 15592455, 8632005, 24632723, 25672415, 27292265, 27572515, 15951569, 17389395, 18083107, 19534553]
- CBL: Tyr700 [BEL-Large-Corpus, KEA, Li2012, PhosphoSite, dbPTM; PMID 10829062, 11239464, 11994282, 11997497, 12522270, 9102067, 9525940, 9890970, 15212693, 15556646, 17389395]; Tyr774 [BEL-Large-Corpus, KEA, Li2012, PhosphoSite; PMID 10829062, 11239464, 11994282, 12522270, 12604776, 9525940, 15212693]
- CD19: Tyr508 [HPRD, KEA, PhosphoSite, SIGNOR; PMID 11120811]; Tyr509 [HPRD, PhosphoSite]
- CDC73: Tyr290 [PhosphoSite, REACH, Sparser; PMID 21726809, 26742426]; Tyr293 [PhosphoSite, REACH, Sparser; PMID 21726809, 26742426]; Tyr315 [PhosphoSite, REACH, Sparser; PMID 21726809, 26742426]
- CDK5: Tyr15 [BEL-Large-Corpus, HPRD, KEA, NCI-PID, PhosphoSite, REACH, RLIMS-P, SIGNOR, Sparser, dbPTM, phosphoELM; PMID 12372285, 16497976, 18691976, 19413330, 19901323, 20068231, 10896159, 14757045, 15689152, 9038181, 11583627, 15212693, 19700222, 23348931, 24600352, 24975575, 26944284, 28646794, 29063113, 30505273, 31327290, 33396266, 18083107, 19369195, 19534553, 19690332]
- CDKN1B: Tyr88 [HPRD, KEA, PhosphoSite, REACH, RLIMS-P, Reactome, SIGNOR, dbPTM, phosphoELM; PMID 17254966, 22988851, 16195327]; Tyr89 [PhosphoSite, phosphoELM]
- CEBPB: Tyr78 [PhosphoSite, SIGNOR; PMID 19563810]
- CHCHD2: Tyr99 [PhosphoSite]
- CKMT1B: Tyr153 [PhosphoSite, SIGNOR; PMID 30174304]
- CRK: Tyr221 [HPRD, KEA, Li2012, PhosphoSite, REACH, RLIMS-P, SIGNOR, Sparser, dbPTM, phosphoELM; PMID 11956190, 12198159, 17016520, 20068231, 8875975, 9480911, 9642287, 17570479, 8194526, 9480991, 11080615, 12955086, 16267043, 16919435, 18835194, 19001122, 19426560, 21602891, 21779437, 22848689, 23124138, 25860930, 31848320, 33801580, 7542925, 17081983, 19534553]; Tyr239 [PhosphoSite]; Tyr251 [PhosphoSite, RLIMS-P; PMID 21602891]
- CRKL: Tyr207 [HPRD, KEA, PhosphoSite, REACH, RLIMS-P, Sparser, phosphoELM; PMID 9053848, 9710592, 18794134, 18809728, 22581121, 26500649, 28734947]
- CTNNB1: Tyr86 [HPRD, PhosphoSite, phosphoELM]; Tyr489 [BEL-Large-Corpus, PhosphoSite, RLIMS-P, Sparser; PMID 16099633, 17618275, 20840866]; Tyr654 [HPRD, PhosphoSite, RLIMS-P, phosphoELM; PMID 24465953]
- CTTN: Tyr449 [HPRD, PhosphoSite, phosphoELM]; Tyr486 [PhosphoSite, RLIMS-P, SIGNOR; PMID 20861316]
- DCBLD1: Ser513 [PhosphoSite]; Ser535 [PhosphoSite]; Tyr540 [PhosphoSite]; Ser556 [PhosphoSite]; Tyr578 [PhosphoSite]; Tyr589 [PhosphoSite]; Tyr600 [PhosphoSite]; Tyr621 [PhosphoSite]; Tyr652 [PhosphoSite]; Ser657 [PhosphoSite]; Tyr665 [PhosphoSite]; Ser693 [PhosphoSite]; Ser695 [PhosphoSite]; Tyr696 [PhosphoSite]; Ser697 [PhosphoSite]
- DCBLD2: Tyr565 [PhosphoSite]; Thr593 [PhosphoSite]; Tyr597 [PhosphoSite]; Ser598 [PhosphoSite]; Ser599 [PhosphoSite]; Ser600 [PhosphoSite]; Ser618 [PhosphoSite]; Tyr621 [PhosphoSite]; Tyr649 [PhosphoSite]; Tyr655 [PhosphoSite]; Tyr663 [PhosphoSite]; Tyr666 [PhosphoSite]; Tyr677 [PhosphoSite]; Thr679 [PhosphoSite]; Thr714 [PhosphoSite]; Tyr715 [PhosphoSite]; Tyr750 [PhosphoSite]; Thr756 [PhosphoSite]; Ser760 [PhosphoSite]
- DCX: Tyr70 [KEA; PMID 14757045]
- DDB1: Tyr182 [PhosphoSite]; Tyr718 [PhosphoSite]
- DDX5: Tyr593 [PhosphoSite, REACH, SIGNOR, Sparser; PMID 17018282, 30506978]
- DGCR8: Tyr267 [PhosphoSite, RLIMS-P, SIGNOR; PMID 26126715, 27182551]
- DLG4: Tyr533 [REACH, SIGNOR, Sparser; PMID 20220006]
- DNM1L: Tyr266 [PhosphoSite, REACH, SIGNOR; PMID 29022905]; Tyr368 [PhosphoSite, REACH, SIGNOR; PMID 29022905]; Tyr449 [PhosphoSite, REACH, RLIMS-P, SIGNOR; PMID 29022905]
- EGFR: Tyr1016 [HPRD, KEA, Li2012, PhosphoSite, phosphoELM; PMID 15618223]; Tyr1092 [HPRD, Li2012, PhosphoSite, phosphoELM]; Tyr1172 [SIGNOR; PMID 16943190]; Tyr1197 [BEL-Large-Corpus, HPRD, KEA, Li2012, PhosphoSite, REACH, RLIMS-P, SIGNOR, Sparser, phosphoELM; PMID 15901825, 16943190, 28338646]
- EMD: Tyr19 [PhosphoSite]; Tyr41 [PhosphoSite, phosphoELM]; Tyr59 [HPRD, PhosphoSite, REACH, phosphoELM; PMID 24365856]; Tyr74 [HPRD, PhosphoSite, REACH, phosphoELM; PMID 24365856]; Tyr85 [HPRD, PhosphoSite, phosphoELM]; Tyr90 [HPRD, PhosphoSite]; Tyr94 [HPRD, PhosphoSite]; Tyr95 [HPRD, PhosphoSite, REACH, phosphoELM; PMID 24365856]; Tyr99 [HPRD, PhosphoSite, phosphoELM]; Tyr105 [HPRD, PhosphoSite, phosphoELM]; Tyr155 [PhosphoSite]; Tyr161 [HPRD, PhosphoSite, phosphoELM]; Tyr167 [HPRD, PhosphoSite, REACH, phosphoELM; PMID 24365856]
- ERCC6: Tyr932 [PhosphoSite, SIGNOR; PMID 17626041]
- ERRFI1: Tyr394 [PhosphoSite]; Tyr395 [PhosphoSite]
- ESR1: Tyr52 [PhosphoSite, SIGNOR, phosphoELM; PMID 20101225]; Tyr219 [PhosphoSite, SIGNOR, phosphoELM; PMID 20101225]
- ESR2: Tyr36 [PhosphoSite]
- FHL2: Tyr97 [PhosphoSite, REACH; PMID 33932144]; Tyr176 [PhosphoSite, REACH; PMID 33932144]; Tyr217 [PhosphoSite, REACH; PMID 33932144]; Tyr236 [PhosphoSite, REACH; PMID 33932144]
- FOXA1: Tyr429 [PhosphoSite]; Tyr464 [PhosphoSite]
- GLO1: Tyr136 [SIGNOR; PMID 34838714]
- GMFG: Tyr104 [PhosphoSite, REACH, SIGNOR; PMID 28390425, 24818551]
- GMNN: Tyr150 [PhosphoSite, REACH, RLIMS-P, SIGNOR, Sparser; PMID 24789045]
- GPX1: Tyr98 [HPRD, KEA, PhosphoSite, SIGNOR; PMID 12893824]
- GRB2: Tyr168 [KEA; PMID 11726515]; Tyr209 [KEA, REACH; PMID 11726515, 23181695]
- HDAC2: Tyr222 [PhosphoSite, REACH, SIGNOR, Sparser; PMID 25219501, 26603102, 32683534]
- HIPK2: Tyr367 [PhosphoSite, SIGNOR; PMID 25944899]
- HRAS: Tyr137 [PhosphoSite]
- IRF3: Tyr292 [PhosphoSite, REACH, SIGNOR; PMID 30842273]
- JAK2: Tyr1007 [HPRD, KEA, PhosphoSite, REACH, RLIMS-P, SIGNOR, Sparser, phosphoELM; PMID 11593427, 15143187, 9111318, 15793561, 15923602, 16705159, 16705160, 25821558]; Tyr1008 [KEA, RLIMS-P; PMID 11593427, 15793561, 15923602, 16705159, 16705160, 9111318]
- JUN: Tyr170 [HPRD, KEA, PhosphoSite, REACH, RLIMS-P, SIGNOR, Sparser, phosphoELM; PMID 10637231, 14757045, 15302935, 19818398]
- JUNB: Tyr173 [PhosphoSite]; Tyr182 [PhosphoSite]; Tyr188 [PhosphoSite, RLIMS-P; PMID 26217035]
- KAT5: Tyr44 [PhosphoSite, REACH, Sparser; PMID 26391293, 26546517]; Tyr294 [PhosphoSite, SIGNOR; PMID 24044023]
- LASP1: Tyr171 [HPRD, KEA, PhosphoSite, REACH, SIGNOR, Sparser, phosphoELM; PMID 17570479, 15138294, 15465019, 32872485]
- LGALS3: Tyr79 [PhosphoSite, REACH, SIGNOR, Sparser; PMID 20600357]; Tyr107 [PhosphoSite, REACH, RLIMS-P, SIGNOR, Sparser; PMID 20600357, 22232548, 23625538, 24205440]; Tyr118 [PhosphoSite, SIGNOR; PMID 20600357]
- MAP4K1: Tyr232 [HPRD, KEA, SIGNOR; PMID 11278340]
- MAPT: Tyr305 [HPRD, KEA; PMID 16014719]; Tyr336 [HPRD, KEA; PMID 16014719]; Tyr394 [HPRD, KEA; PMID 16014719]; Tyr711 [HPRD, KEA, REACH, Sparser; PMID 16014719, 19363261, 19604333, 19700222, 21368377, 21769920, 22673542, 29103051, 32341125]; Tyr729 [HPRD, PhosphoSite]
- MAVS: Tyr9 [PhosphoSite, REACH; PMID 34566944]; Tyr30 [PhosphoSite, REACH; PMID 34566944]; Tyr71 [PhosphoSite, REACH; PMID 34566944]
- MDM2: Tyr276 [PhosphoSite, REACH, RLIMS-P, SIGNOR, Sparser; PMID 16702947, 20651945, 21081495, 22352870, 28690977, 29065514]; Tyr282 [PhosphoSite]; Tyr394 [BEL-Large-Corpus, KEA, NCI-PID, PhosphoSite, REACH, RLIMS-P, SIGNOR, Sparser, phosphoELM; PMID 12110584, 14757045, 16702947, 15212693, 15865930, 15865937, 19738896, 19929178, 22352870, 25973395, 27626309, 27956626, 28690977, 29065514, 32350255, 32477121]; Ser394 [KEA; PMID 12110584]; Tyr400 [HPRD, KEA, PhosphoSite, phosphoELM; PMID 12110584, 14757045]; Tyr405 [PhosphoSite, REACH, SIGNOR, Sparser; PMID 21081495, 22352870, 28690977, 29065514]; Tyr411 [PhosphoSite]
- MDM4: Tyr55 [PhosphoSite, REACH, Sparser; PMID 20651945, 28690977]; Tyr99 [PhosphoSite, REACH, Sparser; PMID 28690977, 29262653]
- MET: Tyr1349 [KEA, PhosphoSite; PMID 10069803, 12475979, 15475459, 7513258, 7687741, 7708691, 7731718, 9252406, 9444958, 9826708]; Tyr1356 [KEA, PhosphoSite; PMID 10069803, 12475979, 7513258, 7687741, 7708691, 7731718, 7961992, 8662889, 9252406, 9444958, 9826708]; Tyr1367 [HPRD, PhosphoSite, phosphoELM]; Tyr1374 [HPRD, PhosphoSite, phosphoELM]
- MUC1: Tyr1243 [KEA, Li2012, PhosphoSite, SIGNOR, phosphoELM; PMID 14521915, 16888623, 7664271]
- MYC: Tyr32 [PhosphoSite]; Tyr74 [PhosphoSite, REACH, Sparser; PMID 23318434]
- MYLK: Tyr231 [PhosphoSite, SIGNOR, dbPTM; PMID 20861316]; Tyr464 [KEA, PhosphoSite, REACH, SIGNOR, Sparser, dbPTM; PMID 12408982, 11113114, 20861316, 29057883]; Tyr556 [PhosphoSite, SIGNOR, dbPTM; PMID 20861316]; Tyr611 [PhosphoSite, dbPTM; PMID 20861316]; Tyr792 [PhosphoSite, dbPTM; PMID 20861316]; Tyr846 [PhosphoSite, SIGNOR, dbPTM; PMID 20861316]; Tyr1449 [PhosphoSite, dbPTM; PMID 20861316]; Tyr1575 [PhosphoSite, dbPTM; PMID 20861316]; Tyr1635 [PhosphoSite, dbPTM; PMID 20861316]
- MYOD1: Tyr30 [KEA, REACH, SIGNOR; PMID 12415271, 26998525]
- NCK1: Tyr105 [HPRD, PhosphoSite, RLIMS-P, SIGNOR, phosphoELM; PMID 22327338]
- NCOA3: Tyr1357 [PhosphoSite, REACH, SIGNOR; PMID 18765637]
- NFAT5: Tyr143 [PhosphoSite]; Tyr161 [PhosphoSite]
- NFKBIA: Tyr305 [KEA, PhosphoSite, phosphoELM; PMID 14757045]
- NOS3: Tyr81 [PhosphoSite, SIGNOR; PMID 32653904]
- NOX5: Tyr476 [PhosphoSite]; Tyr478 [PhosphoSite]
- NUMA1: Tyr1774 [PhosphoSite, REACH, RLIMS-P, Sparser; PMID 22252550, 25202877]
- OTULIN: Tyr56 [PhosphoSite, Sparser; PMID 32770022]
- PCNA: Tyr211 [REACH, SIGNOR, Sparser; PMID 23542172]
- PDGFRB: Tyr686 [NCI-PID, PhosphoSite, REACH, SIGNOR; PMID 19275932]; Tyr934 [HPRD, NCI-PID, PhosphoSite, REACH, SIGNOR; PMID 19275932]; Tyr970 [NCI-PID, PhosphoSite, REACH, SIGNOR; PMID 19275932]
- PDHA1: Tyr301 [PhosphoSite]
- PDK1: Tyr243 [PhosphoSite]
- PDP1: Tyr94 [SIGNOR; PMID 24962578]
- PIK3AP1: Tyr513 [PhosphoSite, dbPTM; PMID 15893754]; Tyr553 [PhosphoSite, dbPTM; PMID 15893754]; Tyr570 [HPRD, PhosphoSite, dbPTM, phosphoELM; PMID 15893754]; Tyr594 [PhosphoSite, dbPTM; PMID 15893754]; Tyr694 [HPRD, PhosphoSite, dbPTM; PMID 15893754, 17693683, 18083107]
- PLCG1: Tyr771 [NCI-PID, PhosphoSite, SIGNOR; PMID 12652307]; Tyr1003 [NCI-PID, PhosphoSite, SIGNOR; PMID 12652307]
- PLEKHG2: Tyr489 [PhosphoSite, REACH, Sparser; PMID 24378532]
- PLK1: Tyr217 [PhosphoSite]; Tyr425 [PhosphoSite, SIGNOR; PMID 27899378]; Tyr445 [PhosphoSite]
- PLSCR1: Tyr69 [BEL-Large-Corpus, HPRD, KEA, Li2012, PhosphoSite, SIGNOR, dbPTM, phosphoELM; PMID 11390389, 12871937, 15212693]; Tyr74 [BEL-Large-Corpus, HPRD, KEA, Li2012, PhosphoSite, SIGNOR, dbPTM, phosphoELM; PMID 11390389, 12871937, 15212693]
- PLSCR4: Tyr83 [KEA, phosphoELM; PMID 14757045]; Tyr88 [KEA, phosphoELM; PMID 14757045]
- PPARG: Tyr78 [PhosphoSite, REACH, SIGNOR, Sparser; PMID 25368164, 26385316, 30323259]; Tyr102 [PhosphoSite, SIGNOR; PMID 25368164]
- PPM1B: Tyr367 [KEA; PMID 17164333]
- PRKCD: Tyr155 [REACH, SIGNOR; PMID 28637715]
- PRKD1: Tyr432 [HPRD, KEA, PhosphoSite, SIGNOR, phosphoELM; PMID 12637538]; Tyr463 [BEL-Large-Corpus, HPRD, KEA, Li2012, PhosphoSite, REACH, RLIMS-P, SIGNOR, Sparser, phosphoELM; PMID 12505989, 12637538, 15024053, 15212693, 23329794, 23717204, 28174535, 29933512]; Tyr502 [HPRD, KEA, PhosphoSite, SIGNOR, phosphoELM; PMID 12637538]
- PRKD2: Tyr438 [dbPTM; PMID 15604256]
- PRKN: Tyr143 [PhosphoSite, REACH, SIGNOR, Sparser; PMID 20823226, 21209200, 21639795, 22761618, 23348931, 28222786, 29103051, 29941042, 32169097, 33468256]
- PSMA7: Tyr106 [PhosphoSite, SIGNOR; PMID 25620702]; Tyr153 [PhosphoSite, SIGNOR, dbPTM; PMID 16678104]
- PSTPIP1: Tyr345 [HPRD, KEA, SIGNOR, phosphoELM; PMID 11163214]
- PTPN6: Tyr536 [HPRD, KEA, PhosphoSite, SIGNOR, phosphoELM; PMID 16497976, 7512963, 12468540, 14699166, 14757045, 8114715, 8692915]; Tyr538 [KEA; PMID 12468540, 14699166, 14757045, 7512963, 8114715, 8692915]; Tyr564 [HPRD, KEA, SIGNOR, phosphoELM; PMID 10488096, 10574931, 12468540, 8114715, 8692915, 14699166, 14757045]; Tyr566 [KEA; PMID 10488096, 10574931, 12468540, 14699166, 14757045, 8114715, 8692915]
- PXN: Tyr31 [KEA, PhosphoSite, Sparser; PMID 10823820, 11774284, 12408869, 15107421, 15572663, 15817476, 16254239, 7537852, 30360778]; Tyr118 [KEA, PhosphoSite, Sparser; PMID 11774284, 15107421, 15572663, 15592455, 15817476, 16094384, 16254239, 7537852, 7615549, 30360778]
- PYCARD: Tyr146 [PhosphoSite]
- RACK1: Tyr52 [PhosphoSite, REACH, SIGNOR, Sparser; PMID 19423701, 21124943, 21978545, 26824030, 27170279]
- RAD51: Tyr54 [HPRD, KEA, PhosphoSite, REACH, RLIMS-P, SIGNOR, Sparser, dbPTM, phosphoELM; PMID 9461559, 11376695, 11684015, 12052432, 12359302, 19285032, 19427856, 22743550, 23675572, 28571978]; Tyr218 [KEA; PMID 10212258, 11684015]; Tyr315 [BEL-Large-Corpus, HPRD, KEA, PhosphoSite, REACH, RLIMS-P, SIGNOR, Sparser, phosphoELM; PMID 10212258, 11684015, 15033353, 15212693, 15279774, 19285032, 19427856, 22743550, 23675572, 26546517, 28571978]; Tyr316 [HPRD, PhosphoSite, phosphoELM]
- RAD52: Tyr104 [HPRD, KEA, PhosphoSite, RLIMS-P, Reactome, SIGNOR, Sparser, dbPTM, phosphoELM; PMID 12379650, 14757045, 21804533, 29590107, 31652722, 32050645]
- RAD9A: Tyr28 [HPRD, KEA, PhosphoSite, RLIMS-P, SIGNOR, phosphoELM; PMID 11971963]
- RAPGEF1: Tyr504 [PhosphoSite, SIGNOR; PMID 20581864]; Tyr522 [HPRD, PhosphoSite, phosphoELM]
- RAPH1: Tyr426 [PhosphoSite, SIGNOR, dbPTM; PMID 20417104]; Tyr456 [PhosphoSite, SIGNOR, dbPTM; PMID 20417104]; Tyr513 [PhosphoSite, SIGNOR; PMID 20417104]; Tyr1226 [PhosphoSite, SIGNOR, dbPTM; PMID 20417104]
- RB1: Tyr805 [PhosphoSite, REACH, SIGNOR; PMID 16158058]
- RBM39: Tyr95 [PhosphoSite, SIGNOR; PMID 27018250]; Tyr99 [PhosphoSite, RLIMS-P, SIGNOR; PMID 27018250]
- RIN1: Tyr36 [KEA, Sparser, dbPTM; PMID 16497976, 17570479, 32152405, 15886098, 15951569, 18083107, 19534553]
- ROBO1: Tyr1038 [PhosphoSite, dbPTM; PMID 10892742]; Tyr1073 [PhosphoSite, SIGNOR, dbPTM; PMID 10892742]; Tyr1114 [HPRD, PhosphoSite, dbPTM; PMID 10892742]
- SNCA: Tyr39 [PhosphoSite, REACH, RLIMS-P, SIGNOR, Sparser; PMID 24412932, 27348587, 27356045, 27833551, 29103051, 33542205]; Tyr125 [PhosphoSite, REACH, Sparser; PMID 27356045, 29103051]
- SNW1: Tyr292 [PhosphoSite, REACH, RLIMS-P, Sparser; PMID 28666867, 31214487]; Tyr430 [PhosphoSite]; Tyr433 [PhosphoSite]
- SORBS2: Tyr50 [PhosphoSite]; Tyr59 [PhosphoSite]; Tyr164 [PhosphoSite]; Tyr175 [PhosphoSite]; Tyr573 [PhosphoSite]
- SPTLC1: Tyr164 [PhosphoSite, RLIMS-P, SIGNOR; PMID 23629659]
- SRCIN1: Tyr264 [PhosphoSite, SIGNOR; PMID 23383002]; Tyr396 [PhosphoSite, SIGNOR; PMID 23383002]
- STAT1: Tyr701 [REACH, SIGNOR; PMID 33644712]
- STAT3: Tyr705 [REACH, SIGNOR; PMID 23383209]
- STK3: Tyr81 [PhosphoSite, REACH, RLIMS-P, SIGNOR, Sparser; PMID 22590567, 27618557]; Tyr109 [PhosphoSite]
- STK4: Tyr433 [PhosphoSite, REACH, RLIMS-P, SIGNOR, Sparser; PMID 21715626, 22590567, 22761618, 24868554, 25665457, 26721416, 27618557, 29766810, 30903103, 32140159, 34725466]
- STX17: Tyr157 [PhosphoSite, REACH, SIGNOR; PMID 23006999]
- SYK: Tyr352 [REACH, SIGNOR; PMID 23100514]
- TARDBP: Tyr43 [SIGNOR; PMID 36552734]
- TBX21: Tyr220 [PhosphoSite, REACH; PMID 24901011]; Tyr266 [PhosphoSite]; Tyr305 [PhosphoSite]
- TOP1: Tyr268 [KEA, PhosphoSite, SIGNOR, phosphoELM; PMID 15448168]
- TP63: Tyr149 [NCI-PID, PhosphoSite, SIGNOR; PMID 19783996]; Tyr171 [NCI-PID, PhosphoSite, SIGNOR; PMID 19783996]; Tyr290 [PhosphoSite, SIGNOR; PMID 19783996]
- TP73: Tyr99 [HPRD, KEA, NCI-PID, PhosphoSite, REACH, RLIMS-P, SIGNOR, Sparser, dbPTM, phosphoELM; PMID 10391251, 10391249, 10391250, 11223036, 17535448, 20057499, 20195489, 21188172, 22469882, 23318434, 25666857, 25893286, 26512706, 27294865, 28690977, 29755130, 32971841, 33921128]
- TRIM33: Tyr524 [PhosphoSite]; Tyr610 [PhosphoSite]; Tyr1048 [PhosphoSite]
- UBE3A: Tyr636 [PhosphoSite]; Tyr659 [SIGNOR; PMID 23581475]
- VAV1: Tyr174 [PhosphoSite]; Tyr267 [PhosphoSite]
- VCL: Tyr822 [REACH, RLIMS-P, SIGNOR, Sparser; PMID 24751539, 28553939, 28820336]
- WAS: Tyr291 [HPRD, PhosphoSite, phosphoELM]
- WASF2: Tyr150 [KEA, PhosphoSite, REACH, RLIMS-P, Reactome, SIGNOR, Sparser, phosphoELM; PMID 15657136, 16899465, 20533885, 21419341, 22448228, 23354023, 33869225, 34022881]
- WASF3: Tyr151 [PhosphoSite, Reactome, SIGNOR, dbPTM; PMID 17623672]; Tyr248 [PhosphoSite, REACH, SIGNOR, Sparser, dbPTM; PMID 17623672, 23354023]; Tyr337 [PhosphoSite, REACH, SIGNOR, Sparser, dbPTM; PMID 17623672, 23354023]; Tyr486 [PhosphoSite, REACH, SIGNOR, Sparser, dbPTM; PMID 17623672, 23354023]
- WASL: Tyr175 [HPRD, KEA, PhosphoSite, SIGNOR; PMID 16199863]; Tyr256 [HPRD, KEA, PhosphoSite, REACH, SIGNOR, phosphoELM; PMID 16199863, 17389395, 18452278, 18707149, 19415658, 19664994, 19901323, 20068231, 20146487]
- YAP1: Tyr357 [HPRD, KEA; PMID 18280240]; Tyr407 [HPRD, PhosphoSite, REACH, RLIMS-P, Reactome, SIGNOR, Sparser, dbPTM; PMID 18280240, 18701449, 18955976, 27807512, 29179447, 29449692, 30250159, 30574018, 31448276, 32081881, 32390875, 33924049]
- YY1: Tyr254 [PhosphoSite]
- ZAP70: Tyr12 [KEA; PMID 10037717, 10202147, 10318843, 12522270, 15268851, 15292262, 15592455, 16094384, 7961936]; Tyr319 [HPRD, KEA, Li2012, PhosphoSite, REACH, phosphoELM; PMID 10037717, 10202147, 10318843, 12522270, 15268851, 15292262, 15592455, 16094384, 7961936, 19290927]
- ZNF746: Tyr137 [PhosphoSite, SIGNOR; PMID 34581802]